Reaction: H2O + N-Acetyl-L-cysteine <-> L-Cysteine + Acetate (SABIO-RK)

Escherichia coli: acetylornithine deacetylase (EC 3.5.1.16), argE (P23908). Source: Mechanistic analysis of the argE-encoded N-acetylornithine deacetylase (PMID 10684608).
  - H2O + N-Acetyl-L-cysteine => Acetate + L-Cysteine; cofactor Co2+; rate law Michaelis-Menten; recombinant; pH 7, 25 °C; Km(N-Acetyl-L-cysteine) 0.013 ± 0.002 M, kcat/Km(N-Acetyl-L-cysteine) 8000 M^-1 s^-1, kcat 100 ± 10 s^-1, concentration(N-Acetyl-L-cysteine) 0 to 0.05 M, concentration(Co2+) 0.0001 M
Lactococcus lactis subsp. cremoris: aminoacylase (EC 3.5.1.14), Q9AH13. Source: Purification and characterisation of a lactococcal aminoacylase (PMID 12682714).
  - N-Acetyl-L-cysteine + H2O => L-Cysteine + Acetate; rate law Michaelis-Menten; recombinant; pH 7, 30 °C; concentration(unknown compound) 0.02 mg/ml, Km(N-Acetyl-L-cysteine) 0.0091 ± 0.001 M, Vmax 0.00171 ± 0.0002017 mol s^-1 g^-1, concentration(N-Acetyl-L-cysteine) 0.001 to 0.04 M